Relations of Homo sapiens MCF2L in Comparative Toxicogenomics Database, through Pathway Commons
Gene-to-gene relations here were derived automatically, often by joining two papers through a shared chemical. They need not mean that one gene acts on the other.

MCF2L has its expression controlled by INS [PMID 28628672]; NOG [PMID 27188386].
MCF2L is affected by 1-chloro-2,4-dinitrobenzene; 2,2',5,5'-tetrachlorobiphenyl [PMID 36804509]; 3-isobutyl-1-methyl-7H-xanthine [PMID 28628672]; 8-Br-cAMP [PMID 22079614]; Aflatoxin B2 alpha [PMID 30157460]; Arsenic [PMID 25304211]; Arsenic Trioxide [PMID 12852829]; CGP 52608 [PMID 28238834]; FR900359 [PMID 37730182]; N(alpha)-methyl-L-tryptophan [PMID 31054353]; S-(1,2-dichlorovinyl)-L-cysteine [PMID 35811015]; Selenium [PMID 19244175]; aflatoxin B1 [PMID 21641981, 30157460, 33354967]; amosite asbestos [PMID 29626692]; aristolochic acid A [PMID 33212167]; benzo[a]pyrene [PMID 22316170, 26238291, 27901495, 30157460, 32234424]; benzo[a]pyrene diol epoxide I [PMID 26238291]; benzo[e]pyrene [PMID 30157460]; bis(2-ethylhexyl) phthalate [PMID 31163220]; bisphenol A [PMID 27685785, 28628672, 31601247, 31715268]; bisphenol F [PMID 31601247]; cadmium atom [PMID 24376830]; carbamazepine [PMID 25979313]; crocidolite asbestos [PMID 29626692]; cyclosporin A [PMID 25562108, 27989131].
MCF2L is affected by dexamethasone [PMID 28628672]; diazinon [PMID 22964155]; disodium selenite [PMID 18175754]; dorsomorphin [PMID 27188386]; doxorubicin [PMID 29803840]; entinostat [PMID 27188386]; fulvestrant [PMID 31601247]; indometacin [PMID 28628672]; irinotecan [PMID 15956246]; iron dichloride [PMID 35984750]; lead(0) [PMID 19921347]; lipopolysaccharide [PMID 35811015]; menadione [PMID 20044591]; methapyrilene [PMID 30157460]; methotrexate [PMID 24449571]; methylmercury chloride [PMID 28001369]; nickel atom [PMID 25583101]; nitrogen dioxide [PMID 28843141]; phenylmercury acetate [PMID 26272509, 27188386]; silicon dioxide [PMID 25895662]; sodium arsenite [PMID 24570342, 28589171]; sunitinib [PMID 31533062]; tebuconazole [PMID 30458266]; trichostatin A [PMID 24935251, 26272509, 27188386]; urethane [PMID 28818685].
MCF2L is affected by valproic acid [PMID 23179753, 24383497, 25979313, 26272509, 27188386].
MCF2L is in a complex with RORA.